8-(4-chlorophenylthio)-2'-O-methyladenosine-3',5'-monophosphate acetoxymethyl ester
Mus musculus, Comparative Toxicogenomics Database, MeSH C555650

8-(4-chlorophenylthio)-2'-O-methyladenosine-3',5'-monophosphate acetoxymethyl ester results in increased phosphorylation of protein:
- Akt1 (PMID 27381457)

8-(4-chlorophenylthio)-2'-O-methyladenosine-3',5'-monophosphate acetoxymethyl ester analog results in increased secretion of protein:
- Lep (PMID 27381457)

Interactions in context:
- RAP1GAP protein inhibits the reaction [8-(4-chlorophenylthio)-2'-O-methyladenosine-3',5'-monophosphate acetoxymethyl ester results in increased phosphorylation of AKT1 protein] (PMID 27381457)
- 3-(5-tert-butylisoxazol-3-yl)-2-((3-chlorophenyl)hydrazono)-3-oxopropionitrile inhibits the reaction [8-(4-chlorophenylthio)-2'-O-methyladenosine-3',5'-monophosphate acetoxymethyl ester analog results in increased secretion of LEP protein] (PMID 27381457)
- MK 2206 inhibits the reaction [8-(4-chlorophenylthio)-2'-O-methyladenosine-3',5'-monophosphate acetoxymethyl ester analog results in increased secretion of LEP protein] (PMID 27381457)
